# Signaling by WNT
Organism: Homo sapiens
Source: CellPhoneDB v5

Ligand -> receptor pairs (+ joins subunits):
1. WNT7A -> LRP5+FZD10 (ligand-receptor; PMID 24532711)
2. WNT7A -> LRP6+FZD10 (ligand-receptor; PMID 24532711)
3. WNT7A -> LRP5+FZD1 (ligand-receptor; PMID 24532711)
4. WNT7A -> LRP6+FZD1 (ligand-receptor; PMID 24532711)
5. WNT7A -> LRP5+FZD2 (ligand-receptor; PMID 24532711)
6. WNT7A -> LRP6+FZD2 (ligand-receptor; PMID 24532711)
7. WNT7A -> LRP5+FZD3 (ligand-receptor; PMID 24532711)
8. WNT7A -> LRP6+FZD3 (ligand-receptor; PMID 24532711)
9. WNT7A -> LRP5+FZD4 (ligand-receptor; PMID 24532711)
10. WNT7A -> LRP6+FZD4 (ligand-receptor; PMID 24532711)
11. WNT7A -> LRP5+FZD5 (ligand-receptor; PMID 24032637)
12. WNT7A -> LRP6+FZD5 (ligand-receptor; PMID 24032637)
13. WNT7A -> LRP5+FZD6 (ligand-receptor; PMID 24532711)
14. WNT7A -> LRP6+FZD6 (ligand-receptor; PMID 24532711)
15. WNT7A -> LRP5+FZD7 (ligand-receptor; PMID 24532711)
16. WNT7A -> LRP6+FZD7 (ligand-receptor; PMID 24532711)
17. WNT7A -> LRP5+FZD8 (ligand-receptor; PMID 24532711)
18. WNT7A -> LRP6+FZD8 (ligand-receptor; PMID 24532711)
19. WNT7A -> LRP5+FZD9 (ligand-receptor; PMID 24532711)
20. WNT7A -> LRP6+FZD9 (ligand-receptor; PMID 24532711)
21. WNT9A -> LRP5+FZD10 (ligand-receptor; PMID 24532711)
22. WNT9A -> LRP6+FZD10 (ligand-receptor; PMID 24532711)
23. WNT9A -> LRP5+FZD1 (ligand-receptor; PMID 24532711)
24. WNT9A -> LRP6+FZD1 (ligand-receptor; PMID 24532711)
25. WNT9A -> LRP5+FZD2 (ligand-receptor; PMID 24532711)
26. WNT9A -> LRP6+FZD2 (ligand-receptor; PMID 24532711)
27. WNT9A -> LRP5+FZD3 (ligand-receptor; PMID 24532711)
28. WNT9A -> LRP6+FZD3 (ligand-receptor; PMID 24532711)
29. WNT9A -> LRP5+FZD4 (ligand-receptor; PMID 24532711)
30. WNT9A -> LRP6+FZD4 (ligand-receptor; PMID 24532711)
31. WNT9A -> LRP5+FZD5 (ligand-receptor; PMID 24532711)
32. WNT9A -> LRP6+FZD5 (ligand-receptor; PMID 24532711)
33. WNT9A -> LRP5+FZD6 (ligand-receptor; PMID 24532711)
34. WNT9A -> LRP6+FZD6 (ligand-receptor; PMID 24532711)
35. WNT9A -> LRP5+FZD7 (ligand-receptor; PMID 24532711)
36. WNT9A -> LRP6+FZD7 (ligand-receptor; PMID 24532711)
37. WNT9A -> LRP5+FZD8 (ligand-receptor; PMID 24532711)
38. WNT9A -> LRP6+FZD8 (ligand-receptor; PMID 24532711)
39. WNT9A -> LRP5+FZD9 (ligand-receptor; PMID 24532711)
40. WNT9A -> LRP6+FZD9 (ligand-receptor; PMID 24532711)
41. WNT9B -> LRP5+FZD10 (ligand-receptor; PMID 24532711)
42. WNT9B -> LRP6+FZD10 (ligand-receptor; PMID 24532711)
43. WNT9B -> LRP5+FZD1 (ligand-receptor; PMID 24532711)
44. WNT9B -> LRP6+FZD1 (ligand-receptor; PMID 24532711)
45. WNT9B -> LRP5+FZD2 (ligand-receptor; PMID 24532711)
46. WNT9B -> LRP6+FZD2 (ligand-receptor; PMID 24532711)
47. WNT9B -> LRP5+FZD3 (ligand-receptor; PMID 24532711)
48. WNT9B -> LRP6+FZD3 (ligand-receptor; PMID 24532711)
49. WNT9B -> LRP5+FZD4 (ligand-receptor; PMID 24532711)
50. WNT9B -> LRP6+FZD4 (ligand-receptor; PMID 24532711)
51. WNT9B -> LRP5+FZD5 (ligand-receptor; PMID 24532711)
52. WNT9B -> LRP6+FZD5 (ligand-receptor; PMID 24532711)
53. WNT9B -> LRP5+FZD6 (ligand-receptor; PMID 24532711)
54. WNT9B -> LRP6+FZD6 (ligand-receptor; PMID 24532711)
55. WNT9B -> LRP5+FZD7 (ligand-receptor; PMID 24532711)
56. WNT9B -> LRP6+FZD7 (ligand-receptor; PMID 24532711)
57. WNT9B -> LRP5+FZD8 (ligand-receptor; PMID 24532711)
58. WNT9B -> LRP6+FZD8 (ligand-receptor; PMID 24532711)
59. WNT9B -> LRP5+FZD9 (ligand-receptor; PMID 24532711)
60. WNT9B -> LRP6+FZD9 (ligand-receptor; PMID 24532711)
61. DKK1 -> LRP5 (ligand-receptor; PMID 12775774)
62. DKK1 -> LRP6 (ligand-receptor; PMID 12775774)
63. WNT11 -> LRP5+FZD10 (ligand-receptor; PMID 24532711)
64. WNT11 -> LRP6+FZD10 (ligand-receptor; PMID 24532711)
65. WNT11 -> LRP5+FZD1 (ligand-receptor; PMID 24532711)
66. WNT11 -> LRP6+FZD1 (ligand-receptor; PMID 24532711)
67. WNT11 -> LRP5+FZD2 (ligand-receptor; PMID 24532711)
68. WNT11 -> LRP6+FZD2 (ligand-receptor; PMID 24532711)
69. WNT11 -> LRP5+FZD3 (ligand-receptor; PMID 24532711)
70. WNT11 -> LRP6+FZD3 (ligand-receptor; PMID 24532711)
71. WNT11 -> LRP5+FZD4 (ligand-receptor; PMID 24532711)
72. WNT11 -> LRP6+FZD4 (ligand-receptor; PMID 24532711)
73. WNT11 -> LRP5+FZD5 (ligand-receptor; PMID 24532711)
74. WNT11 -> LRP6+FZD5 (ligand-receptor; PMID 24532711)
75. WNT11 -> LRP5+FZD6 (ligand-receptor; PMID 24532711)
76. WNT11 -> LRP6+FZD6 (ligand-receptor; PMID 24532711)
77. WNT11 -> LRP5+FZD7 (ligand-receptor; PMID 24532711)
78. WNT11 -> LRP6+FZD7 (ligand-receptor; PMID 24532711)
79. WNT11 -> LRP5+FZD8 (ligand-receptor; PMID 24532711)
80. WNT11 -> LRP6+FZD8 (ligand-receptor; PMID 24532711)
81. WNT11 -> LRP5+FZD9 (ligand-receptor; PMID 24532711)
82. WNT11 -> LRP6+FZD9 (ligand-receptor; PMID 24532711)
83. WNT1 -> RYK+FZD8 (ligand-receptor)
84. WNT1 -> LRP5+FZD10 (ligand-receptor; PMID 24532711)
85. WNT1 -> LRP6+FZD10 (ligand-receptor; PMID 24532711)
86. WNT1 -> LRP5+FZD1 (ligand-receptor; PMID 24032637)
87. WNT1 -> LRP6+FZD1 (ligand-receptor; PMID 24032637)
88. WNT1 -> LRP5+FZD2 (ligand-receptor; PMID 24532711)
89. WNT1 -> LRP6+FZD2 (ligand-receptor; PMID 24532711)
90. WNT1 -> LRP5+FZD3 (ligand-receptor; PMID 24532711)
91. WNT1 -> LRP6+FZD3 (ligand-receptor; PMID 24532711)
92. WNT1 -> LRP5+FZD4 (ligand-receptor; PMID 24532711)
93. WNT1 -> LRP6+FZD4 (ligand-receptor; PMID 24532711)
94. WNT1 -> LRP5+FZD5 (ligand-receptor; PMID 24532711)
95. WNT1 -> LRP6+FZD5 (ligand-receptor; PMID 24532711)
96. WNT1 -> LRP5+FZD6 (ligand-receptor; PMID 24532711)
97. WNT1 -> LRP6+FZD6 (ligand-receptor; PMID 24532711)
98. WNT1 -> LRP5+FZD7 (ligand-receptor; PMID 24532711)
99. WNT1 -> LRP6+FZD7 (ligand-receptor; PMID 24532711)
100. WNT1 -> LRP5+FZD8 (ligand-receptor; PMID 24532711)
101. WNT1 -> LRP6+FZD8 (ligand-receptor; PMID 24532711)
102. WNT1 -> LRP5+FZD9 (ligand-receptor; PMID 24532711)
103. WNT1 -> LRP6+FZD9 (ligand-receptor; PMID 24532711)
104. WNT2 -> LRP5+FZD10 (ligand-receptor; PMID 24532711)
105. WNT2 -> LRP6+FZD10 (ligand-receptor; PMID 24532711)
106. WNT2 -> LRP5+FZD1 (ligand-receptor; PMID 24532711)
107. WNT2 -> LRP6+FZD1 (ligand-receptor; PMID 24532711)
108. WNT2 -> LRP5+FZD2 (ligand-receptor; PMID 24032637)
109. WNT2 -> LRP6+FZD2 (ligand-receptor; PMID 24032637)
110. WNT2 -> LRP5+FZD3 (ligand-receptor; PMID 24032637)
111. WNT2 -> LRP6+FZD3 (ligand-receptor; PMID 24032637)
112. WNT2 -> LRP5+FZD4 (ligand-receptor; PMID 24032637)
113. WNT2 -> LRP6+FZD4 (ligand-receptor; PMID 24032637)
114. WNT2 -> LRP5+FZD5 (ligand-receptor; PMID 24532711)
115. WNT2 -> LRP6+FZD5 (ligand-receptor; PMID 24532711)
116. WNT2 -> LRP5+FZD6 (ligand-receptor; PMID 24532711)
117. WNT2 -> LRP6+FZD6 (ligand-receptor; PMID 24532711)
118. WNT2 -> LRP5+FZD7 (ligand-receptor; PMID 24532711)
119. WNT2 -> LRP6+FZD7 (ligand-receptor; PMID 24532711)
120. WNT2 -> LRP5+FZD8 (ligand-receptor; PMID 24532711)
121. WNT2 -> LRP6+FZD8 (ligand-receptor; PMID 24532711)
122. WNT2 -> LRP5+FZD9 (ligand-receptor; PMID 24532711)
123. WNT2 -> LRP6+FZD9 (ligand-receptor; PMID 24532711)
124. WNT5A -> RYK+FZD8 (ligand-receptor)
125. WNT5A -> LRP5+FZD10 (ligand-receptor; PMID 24532711)
126. WNT5A -> LRP6+FZD10 (ligand-receptor; PMID 24532711)
127. WNT5A -> LRP5+FZD2 (ligand-receptor; PMID 24032637)
128. WNT5A -> LRP6+FZD2 (ligand-receptor; PMID 24032637)
129. WNT5A -> LRP5+FZD3 (ligand-receptor; PMID 24032637)
130. WNT5A -> LRP6+FZD3 (ligand-receptor; PMID 24032637)
131. WNT5A -> LRP5+FZD4 (ligand-receptor; PMID 24532711)
132. WNT5A -> LRP6+FZD4 (ligand-receptor; PMID 24532711)
133. WNT5A -> LRP5+FZD5 (ligand-receptor; PMID 24032637)
134. WNT5A -> LRP6+FZD5 (ligand-receptor; PMID 24532711)
135. WNT5A -> LRP5+FZD6 (ligand-receptor; PMID 24532711)
136. WNT5A -> LRP6+FZD6 (ligand-receptor; PMID 24532711)
137. WNT5A -> LRP5+FZD7 (ligand-receptor; PMID 24532711)
138. WNT5A -> LRP6+FZD7 (ligand-receptor; PMID 24532711)
139. WNT5A -> LRP5+FZD8 (ligand-receptor; PMID 24532711)
140. WNT5A -> LRP6+FZD8 (ligand-receptor; PMID 24532711)
141. WNT5A -> LRP5+FZD9 (ligand-receptor; PMID 24532711)
142. WNT5A -> LRP6+FZD9 (ligand-receptor; PMID 24532711)
143. WNT5A -> ROR1 (ligand-receptor; PMID 27162350)
144. WNT5A -> ROR2 (ligand-receptor)
145. WNT3 -> RYK+FZD8 (ligand-receptor; PMID 16116452)
146. WNT3 -> LRP5+FZD10 (ligand-receptor; PMID 24532711)
147. WNT3 -> LRP6+FZD10 (ligand-receptor; PMID 24532711)
148. WNT3 -> LRP5+FZD1 (ligand-receptor; PMID 24532711)
149. WNT3 -> LRP6+FZD1 (ligand-receptor; PMID 24532711)
150. WNT3 -> LRP5+FZD2 (ligand-receptor; PMID 24532711)
151. WNT3 -> LRP6+FZD2 (ligand-receptor; PMID 24532711)
152. WNT3 -> LRP5+FZD3 (ligand-receptor; PMID 24532711)
153. WNT3 -> LRP6+FZD3 (ligand-receptor; PMID 24532711)
154. WNT3 -> LRP5+FZD4 (ligand-receptor; PMID 24532711)
155. WNT3 -> LRP6+FZD4 (ligand-receptor; PMID 24532711)
156. WNT3 -> LRP5+FZD5 (ligand-receptor; PMID 24532711)
157. WNT3 -> LRP6+FZD5 (ligand-receptor; PMID 24532711)
158. WNT3 -> LRP5+FZD6 (ligand-receptor; PMID 24532711)
159. WNT3 -> LRP6+FZD6 (ligand-receptor; PMID 24532711)
160. WNT3 -> LRP5+FZD7 (ligand-receptor; PMID 24532711)
161. WNT3 -> LRP6+FZD7 (ligand-receptor; PMID 24532711)
162. WNT3 -> LRP5+FZD8 (ligand-receptor; PMID 24532711)
163. WNT3 -> LRP6+FZD8 (ligand-receptor; PMID 24532711)
164. WNT3 -> LRP5+FZD9 (ligand-receptor; PMID 24532711)
165. WNT3 -> LRP6+FZD9 (ligand-receptor; PMID 24532711)
166. WNT3A -> RYK+FZD8 (ligand-receptor)
167. WNT3A -> LRP5+FZD10 (ligand-receptor; PMID 24532711)
168. WNT3A -> LRP6+FZD10 (ligand-receptor; PMID 24532711)
169. WNT3A -> LRP5+FZD1 (ligand-receptor; PMID 24532711)
170. WNT3A -> LRP6+FZD1 (ligand-receptor; PMID 24532711)
171. WNT3A -> LRP5+FZD2 (ligand-receptor; PMID 24532711)
172. WNT3A -> LRP6+FZD2 (ligand-receptor; PMID 24532711)
173. WNT3A -> LRP5+FZD3 (ligand-receptor; PMID 24532711)
174. WNT3A -> LRP6+FZD3 (ligand-receptor; PMID 24532711)
175. WNT3A -> LRP5+FZD4 (ligand-receptor; PMID 24532711)
176. WNT3A -> LRP6+FZD4 (ligand-receptor; PMID 24532711)
177. WNT3A -> LRP5+FZD5 (ligand-receptor; PMID 24532711)
178. WNT3A -> LRP6+FZD5 (ligand-receptor; PMID 24532711)
179. WNT3A -> LRP5+FZD6 (ligand-receptor; PMID 24532711)
180. WNT3A -> LRP6+FZD6 (ligand-receptor; PMID 24532711)
181. WNT3A -> LRP5+FZD7 (ligand-receptor; PMID 24532711)
182. WNT3A -> LRP6+FZD7 (ligand-receptor; PMID 24532711)
183. WNT3A -> LRP5+FZD8 (ligand-receptor; PMID 24532711)
184. WNT3A -> LRP6+FZD8 (ligand-receptor; PMID 24532711)
185. WNT3A -> LRP5+FZD9 (ligand-receptor; PMID 24532711)
186. WNT3A -> LRP6+FZD9 (ligand-receptor; PMID 24532711)
187. WNT4 -> LRP5+FZD10 (ligand-receptor; PMID 24532711)
188. WNT4 -> LRP6+FZD10 (ligand-receptor; PMID 24532711)
189. WNT4 -> LRP5+FZD1 (ligand-receptor; PMID 24532711)
190. WNT4 -> LRP6+FZD1 (ligand-receptor; PMID 24532711)
191. WNT4 -> LRP5+FZD2 (ligand-receptor; PMID 24532711)
192. WNT4 -> LRP6+FZD2 (ligand-receptor; PMID 24532711)
193. WNT4 -> LRP5+FZD3 (ligand-receptor; PMID 24532711)
194. WNT4 -> LRP6+FZD3 (ligand-receptor; PMID 24532711)
195. WNT4 -> LRP5+FZD4 (ligand-receptor; PMID 24532711)
196. WNT4 -> LRP6+FZD4 (ligand-receptor; PMID 24532711)
197. WNT4 -> LRP5+FZD5 (ligand-receptor; PMID 24532711)
198. WNT4 -> LRP6+FZD5 (ligand-receptor; PMID 24532711)
199. WNT4 -> LRP5+FZD6 (ligand-receptor; PMID 24532711)
200. WNT4 -> LRP6+FZD6 (ligand-receptor; PMID 24532711)
201. WNT4 -> LRP5+FZD7 (ligand-receptor; PMID 24532711)
202. WNT4 -> LRP6+FZD7 (ligand-receptor; PMID 24532711)
203. WNT4 -> LRP5+FZD8 (ligand-receptor; PMID 24532711)
204. WNT4 -> LRP6+FZD8 (ligand-receptor; PMID 24532711)
205. WNT4 -> LRP5+FZD9 (ligand-receptor; PMID 24532711)
206. WNT4 -> LRP6+FZD9 (ligand-receptor; PMID 24532711)
207. WNT7B -> LRP5+FZD10 (ligand-receptor; PMID 24032637)
208. WNT7B -> LRP6+FZD10 (ligand-receptor; PMID 24032637)
209. WNT7B -> LRP5+FZD1 (ligand-receptor; PMID 24032637)
210. WNT7B -> LRP6+FZD1 (ligand-receptor; PMID 24032637)
211. WNT7B -> LRP5+FZD2 (ligand-receptor; PMID 24532711)
212. WNT7B -> LRP6+FZD2 (ligand-receptor; PMID 24532711)
213. WNT7B -> LRP5+FZD3 (ligand-receptor; PMID 24532711)
214. WNT7B -> LRP6+FZD3 (ligand-receptor; PMID 24532711)
215. WNT7B -> LRP5+FZD4 (ligand-receptor; PMID 24032637)
216. WNT7B -> LRP6+FZD4 (ligand-receptor; PMID 24032637)
217. WNT7B -> LRP5+FZD5 (ligand-receptor; PMID 24532711)
218. WNT7B -> LRP6+FZD5 (ligand-receptor; PMID 24532711)
219. WNT7B -> LRP5+FZD6 (ligand-receptor; PMID 24532711)
220. WNT7B -> LRP6+FZD6 (ligand-receptor; PMID 24532711)
221. WNT7B -> LRP5+FZD7 (ligand-receptor; PMID 24532711)
222. WNT7B -> LRP6+FZD7 (ligand-receptor; PMID 24532711)
223. WNT7B -> LRP5+FZD8 (ligand-receptor; PMID 24532711)
224. WNT7B -> LRP6+FZD8 (ligand-receptor; PMID 24532711)
225. WNT7B -> LRP5+FZD9 (ligand-receptor; PMID 24532711)
226. WNT7B -> LRP6+FZD9 (ligand-receptor; PMID 24532711)
227. WNT2B -> LRP5+FZD10 (ligand-receptor; PMID 24532711)
228. WNT2B -> LRP6+FZD10 (ligand-receptor; PMID 24532711)
229. WNT2B -> LRP5+FZD1 (ligand-receptor; PMID 24532711)
230. WNT2B -> LRP6+FZD1 (ligand-receptor; PMID 24532711)
231. WNT2B -> LRP5+FZD2 (ligand-receptor; PMID 24532711)
232. WNT2B -> LRP6+FZD2 (ligand-receptor; PMID 24532711)
233. WNT2B -> LRP5+FZD3 (ligand-receptor; PMID 24532711)
234. WNT2B -> LRP6+FZD3 (ligand-receptor; PMID 24532711)
235. WNT2B -> LRP5+FZD4 (ligand-receptor; PMID 24032637)
236. WNT2B -> LRP6+FZD4 (ligand-receptor; PMID 24032637)
237. WNT2B -> LRP5+FZD5 (ligand-receptor; PMID 24532711)
238. WNT2B -> LRP6+FZD5 (ligand-receptor; PMID 24532711)
239. WNT2B -> LRP5+FZD6 (ligand-receptor; PMID 24532711)
240. WNT2B -> LRP6+FZD6 (ligand-receptor; PMID 24532711)
241. WNT2B -> LRP5+FZD7 (ligand-receptor; PMID 24532711)
242. WNT2B -> LRP6+FZD7 (ligand-receptor; PMID 24532711)
243. WNT2B -> LRP5+FZD8 (ligand-receptor; PMID 24532711)
244. WNT2B -> LRP6+FZD8 (ligand-receptor; PMID 24532711)
245. WNT2B -> LRP5+FZD9 (ligand-receptor; PMID 24532711)
246. WNT2B -> LRP6+FZD9 (ligand-receptor; PMID 24532711)
247. WNT8B -> LRP5+FZD10 (ligand-receptor; PMID 24532711)
248. WNT8B -> LRP6+FZD10 (ligand-receptor; PMID 24532711)
249. WNT8B -> LRP5+FZD1 (ligand-receptor; PMID 24532711)
250. WNT8B -> LRP6+FZD1 (ligand-receptor; PMID 24532711)
251. WNT8B -> LRP5+FZD2 (ligand-receptor; PMID 24532711)
252. WNT8B -> LRP6+FZD2 (ligand-receptor; PMID 24532711)
253. WNT8B -> LRP5+FZD3 (ligand-receptor; PMID 24532711)
254. WNT8B -> LRP6+FZD3 (ligand-receptor; PMID 24532711)
255. WNT8B -> LRP5+FZD4 (ligand-receptor; PMID 24532711)
256. WNT8B -> LRP6+FZD4 (ligand-receptor; PMID 24532711)
257. WNT8B -> LRP5+FZD5 (ligand-receptor; PMID 24532711)
258. WNT8B -> LRP6+FZD5 (ligand-receptor; PMID 24532711)
259. WNT8B -> LRP5+FZD6 (ligand-receptor; PMID 24532711)
260. WNT8B -> LRP6+FZD6 (ligand-receptor; PMID 24532711)
261. WNT8B -> LRP5+FZD7 (ligand-receptor; PMID 24532711)
262. WNT8B -> LRP6+FZD7 (ligand-receptor; PMID 24532711)
263. WNT8B -> LRP5+FZD8 (ligand-receptor; PMID 24532711)
264. WNT8B -> LRP6+FZD8 (ligand-receptor; PMID 24532711)
265. WNT8B -> LRP5+FZD9 (ligand-receptor; PMID 24532711)
266. WNT8B -> LRP6+FZD9 (ligand-receptor; PMID 24532711)
267. WNT10A -> LRP5+FZD1 (ligand-receptor; PMID 28733458)
268. WNT10A -> LRP6+FZD1 (ligand-receptor; PMID 28733458)
269. WNT10A -> LRP5+FZD5 (ligand-receptor; PMID 28733458)
270. WNT10A -> LRP6+FZD5 (ligand-receptor; PMID 28733458)
271. WNT10A -> LRP5+FZD7 (ligand-receptor; PMID 28733458)
272. WNT10A -> LRP6+FZD7 (ligand-receptor; PMID 28733458)
273. WNT10A -> LRP5+FZD8 (ligand-receptor; PMID 28733458)
274. WNT10A -> LRP6+FZD8 (ligand-receptor; PMID 28733458)
275. WNT8A -> LRP5+FZD10 (ligand-receptor; PMID 24532711)
276. WNT8A -> LRP6+FZD10 (ligand-receptor; PMID 24532711)
277. WNT8A -> LRP5+FZD1 (ligand-receptor; PMID 24532711)
278. WNT8A -> LRP6+FZD1 (ligand-receptor; PMID 24532711)
279. WNT8A -> LRP5+FZD2 (ligand-receptor; PMID 24532711)
280. WNT8A -> LRP6+FZD2 (ligand-receptor; PMID 24532711)
281. WNT8A -> LRP5+FZD3 (ligand-receptor; PMID 24532711)
282. WNT8A -> LRP6+FZD3 (ligand-receptor; PMID 24532711)
283. WNT8A -> LRP5+FZD4 (ligand-receptor; PMID 24532711)
284. WNT8A -> LRP6+FZD4 (ligand-receptor; PMID 24532711)
285. WNT8A -> LRP5+FZD5 (ligand-receptor; PMID 24532711)
286. WNT8A -> LRP6+FZD5 (ligand-receptor; PMID 24532711)
287. WNT8A -> LRP5+FZD6 (ligand-receptor; PMID 24532711)
288. WNT8A -> LRP6+FZD6 (ligand-receptor; PMID 24532711)
289. WNT8A -> LRP5+FZD7 (ligand-receptor; PMID 24532711)
290. WNT8A -> LRP6+FZD7 (ligand-receptor; PMID 24532711)
291. WNT8A -> LRP5+FZD8 (ligand-receptor; PMID 24532711)
292. WNT8A -> LRP6+FZD8 (ligand-receptor; PMID 24532711)
293. WNT8A -> LRP5+FZD9 (ligand-receptor; PMID 24532711)
294. WNT8A -> LRP6+FZD9 (ligand-receptor; PMID 24532711)
295. WNT5B -> LRP5+FZD10 (ligand-receptor; PMID 24532711)
296. WNT5B -> LRP6+FZD10 (ligand-receptor; PMID 24532711)
297. WNT5B -> LRP5+FZD1 (ligand-receptor; PMID 24532711)
298. WNT5B -> LRP6+FZD1 (ligand-receptor; PMID 24532711)
299. WNT5B -> LRP5+FZD2 (ligand-receptor; PMID 24532711)
300. WNT5B -> LRP6+FZD2 (ligand-receptor; PMID 24532711)
301. WNT5B -> LRP5+FZD3 (ligand-receptor; PMID 24532711)
302. WNT5B -> LRP6+FZD3 (ligand-receptor; PMID 24532711)
303. WNT5B -> LRP5+FZD4 (ligand-receptor; PMID 24532711)
304. WNT5B -> LRP6+FZD4 (ligand-receptor; PMID 24532711)
305. WNT5B -> LRP5+FZD5 (ligand-receptor; PMID 24532711)
306. WNT5B -> LRP6+FZD5 (ligand-receptor; PMID 24532711)
307. WNT5B -> LRP5+FZD6 (ligand-receptor; PMID 24532711)
308. WNT5B -> LRP6+FZD6 (ligand-receptor; PMID 24532711)
309. WNT5B -> LRP5+FZD7 (ligand-receptor; PMID 24532711)
310. WNT5B -> LRP6+FZD7 (ligand-receptor; PMID 24532711)
311. WNT5B -> LRP5+FZD8 (ligand-receptor; PMID 24532711)
312. WNT5B -> LRP6+FZD8 (ligand-receptor; PMID 24532711)
313. WNT5B -> LRP5+FZD9 (ligand-receptor; PMID 24532711)
314. WNT5B -> LRP6+FZD9 (ligand-receptor; PMID 24532711)
315. DKK2 -> LRP6 (ligand-receptor; PMID 30035713)
316. WNT16 -> LRP5+FZD10 (ligand-receptor; PMID 24532711)
317. WNT16 -> LRP6+FZD10 (ligand-receptor; PMID 24532711)
318. WNT16 -> LRP5+FZD1 (ligand-receptor; PMID 24532711)
319. WNT16 -> LRP6+FZD1 (ligand-receptor; PMID 24532711)
320. WNT16 -> LRP5+FZD2 (ligand-receptor; PMID 24532711)
321. WNT16 -> LRP6+FZD2 (ligand-receptor; PMID 24532711)
322. WNT16 -> LRP5+FZD3 (ligand-receptor; PMID 24532711)
323. WNT16 -> LRP6+FZD3 (ligand-receptor; PMID 24532711)
324. WNT16 -> LRP5+FZD4 (ligand-receptor; PMID 24532711)
325. WNT16 -> LRP6+FZD4 (ligand-receptor; PMID 24532711)
326. WNT16 -> LRP5+FZD5 (ligand-receptor; PMID 24532711)
327. WNT16 -> LRP6+FZD5 (ligand-receptor; PMID 24532711)
328. WNT16 -> LRP5+FZD6 (ligand-receptor; PMID 24532711)
329. WNT16 -> LRP6+FZD6 (ligand-receptor; PMID 24532711)
330. WNT16 -> LRP5+FZD7 (ligand-receptor; PMID 24532711)
331. WNT16 -> LRP6+FZD7 (ligand-receptor; PMID 24532711)
332. WNT16 -> LRP5+FZD8 (ligand-receptor; PMID 24532711)
333. WNT16 -> LRP6+FZD8 (ligand-receptor; PMID 24532711)
334. WNT16 -> LRP5+FZD9 (ligand-receptor; PMID 24532711)
335. WNT16 -> LRP6+FZD9 (ligand-receptor; PMID 24532711)
336. WNT6 -> LRP5+FZD10 (ligand-receptor; PMID 24532711)
337. WNT6 -> LRP6+FZD10 (ligand-receptor; PMID 24532711)
338. WNT6 -> LRP5+FZD1 (ligand-receptor; PMID 24532711)
339. WNT6 -> LRP6+FZD1 (ligand-receptor; PMID 24532711)
340. WNT6 -> LRP5+FZD2 (ligand-receptor; PMID 24532711)
341. WNT6 -> LRP6+FZD2 (ligand-receptor; PMID 24532711)
342. WNT6 -> LRP5+FZD3 (ligand-receptor; PMID 24532711)
343. WNT6 -> LRP6+FZD3 (ligand-receptor; PMID 24532711)
344. WNT6 -> LRP5+FZD4 (ligand-receptor; PMID 24532711)
345. WNT6 -> LRP6+FZD4 (ligand-receptor; PMID 24532711)
346. WNT6 -> LRP5+FZD5 (ligand-receptor; PMID 24532711)
347. WNT6 -> LRP6+FZD5 (ligand-receptor; PMID 24532711)
348. WNT6 -> LRP5+FZD6 (ligand-receptor; PMID 24532711)
349. WNT6 -> LRP6+FZD6 (ligand-receptor; PMID 24532711)
350. WNT6 -> LRP5+FZD7 (ligand-receptor; PMID 24532711)
351. WNT6 -> LRP6+FZD7 (ligand-receptor; PMID 24532711)
352. WNT6 -> LRP5+FZD8 (ligand-receptor; PMID 24532711)
353. WNT6 -> LRP6+FZD8 (ligand-receptor; PMID 24532711)
354. WNT6 -> LRP5+FZD9 (ligand-receptor; PMID 24532711)
355. WNT6 -> LRP6+FZD9 (ligand-receptor; PMID 24532711)

Ligand-side genes: DKK1 (Dickkopf-related protein 1); DKK2 (Dickkopf-related protein 2); WNT1 (Proto-oncogene Wnt-1); WNT10A (Protein Wnt-10a); WNT11 (Protein Wnt-11); WNT16 (Protein Wnt-16); WNT2 (Protein Wnt-2); WNT2B (Protein Wnt-2b); WNT3 (Proto-oncogene Wnt-3); WNT3A (Protein Wnt-3a); WNT4 (Protein Wnt-4); WNT5A (Protein Wnt-5a); WNT5B (Protein Wnt-5b); WNT6 (Protein Wnt-6); WNT7A (Protein Wnt-7a); WNT7B (Protein Wnt-7b); WNT8A (Protein Wnt-8a); WNT8B (Protein Wnt-8b); WNT9A (Protein Wnt-9a); WNT9B (Protein Wnt-9b)
Receptor genes: FZD1 (Frizzled-1); FZD10 (Frizzled-10); FZD2 (Frizzled-2); FZD3 (Frizzled-3); FZD4 (Frizzled-4); FZD5 (Frizzled-5); FZD6 (Frizzled-6); FZD7 (Frizzled-7); FZD8 (Frizzled-8); FZD9 (Frizzled-9); LRP5 (Low-density lipoprotein receptor-related protein 5); LRP6 (Low-density lipoprotein receptor-related protein 6); ROR1 (Inactive tyrosine-protein kinase transmembrane receptor ROR1); ROR2 (Tyrosine-protein kinase transmembrane receptor ROR2); RYK (Inactive tyrosine-protein kinase RYK)